Irf4-Spi1 complex
Mus musculus, CORUM

When coexpressed in NIH-3T3 cells, Pip and PU.1 function as mutually dependent transcription activators of the composite element (PMID:7797077)

Functions: transcriptional activator activity, RNA polymerase II core promoter proximal region sequence-specific binding
Cell line: NIH-3T3 cells
Purification: molecular sieving
Reference: PMID 7797077

Subunits (2):
- Irf4 (interferon regulatory factor 4): Interferon regulatory factor 4
- Spi1 (Spi-1 proto-oncogene): Transcription factor PU.1
